# Inpp5j, inositol polyphosphate-5-phosphatase J (Rattus norvegicus)

Lipid-related gene in the LIPID MAPS Proteome Database (LMP012933). Gene ID 171088. UniProt Q9JMC1.

Synonyms: Inpp; Pipp; Pib5pa;
Alternate names: phosphatidylinositol 4,5-bisphosphate 5-phosphatase A; inositol polyphosphate 5-phosphatase J; proline-rich inositol polyphosphate 5-phosphatase; phosphatidylinositol (4,5) bisphosphate 5-phosphatase, A;
Map Location: 14q21
EC Number: 3.1.3.56
Summary: hydrolyzes phosphate at the D-5 position of inositol or phosphatidylinositol polyphosphates; may mediate the level of inositol and phosphatidylinositol polyphosphates at membrane ruffles [RGD, Feb 2006]
Catalytic Activity: 1D-myo-inositol 1,3,4,5-tetrakisphosphate + H(2)O = 1D-myo-inositol 1,3,4-trisphosphate + phosphate
Catalytic Activity: D-myo-inositol 1,4,5-trisphosphate + H(2)O = myo-inositol 1,4-bisphosphate + phosphate
Function: Inositol 5-phosphatase, which converts inositol 1,4,5- trisphosphate to inositol 1,4-bisphosphate. Also converts phosphatidylinositol 4,5-bisphosphate to phosphatidylinositol 4- phosphate and inositol 1,3,4,5-tetrakisphosphate to inositol 1,3,4-trisphosphate in vitro. May be involved in modulation of the function of inositol and phosphatidylinositol polyphosphate- binding proteins that are present at membranes ruffles.
Ptm: Phosphorylated on Ser/Thr residues.
Similarity: Belongs to the inositol 1,4,5-trisphosphate 5- phosphatase type II family
Subcellular Location: Cytoplasm . Note=Predominantly localized to membrane ruffles.
Tissue Specificity: Expressed in heart, brain, kidney, stomach, small intestine and lung. Not expressed in spleen, thymus, skeletal muscle, testis and skin
KEGG pathways: Inositol phosphate metabolism; Inositol phosphate metabolism, Ins(1,3,4,5)P4 => Ins(1,3,4)P3 => myo-inositol; Metabolic pathways; Phosphatidylinositol signaling system
Reactome pathways: Inositol phosphate metabolism; Metabolism; Metabolism of lipids and lipoproteins; Phospholipid metabolism; PI Metabolism; Synthesis of IP2, IP, and Ins in the cytosol; Synthesis of IP3 and IP4 in the cytosol; Synthesis of PIPs at the plasma membrane
GO function: inositol-1,3,4,5-tetrakisphosphate 5-phosphatase activity (IEA); inositol-1,4,5-trisphosphate 5-phosphatase activity (IEA); inositol-polyphosphate 5-phosphatase activity (IDA); phosphatidylinositol-3,4,5-trisphosphate 5-phosphatase activity (IEA)
GO process: negative regulation of microtubule polymerization (IMP); negative regulation of neuron projection development (IMP); negative regulation of peptidyl-serine phosphorylation (IEA); phosphatidylinositol dephosphorylation (IEA)
GO component: cytoplasm (IDA); dendritic shaft (IEA); growth cone (IDA); plasma membrane (IEA); ruffle (IDA)
Domains: Endonuclease/exonuclease/phosphatase; Inositol polyphosphate-related phosphatase